sporulation-specific mitogen-activated protein kinase SMK1
KEGG ortholog K08293
Symbol: SMK1
EC: 2.7.11.24

[Functional classification]
KEGG Orthology (KO) > Brite Hierarchies > Protein families: metabolism > Protein kinases
Enzymes > 2. Transferases > 2.7  Transferring phosphorus-containing groups > 2.7.11  Protein-serine/threonine kinases > 2.7.11.24  mitogen-activated protein kinase
Protein kinases > Serine/threonine kinases: CMGC group > MAPK family [OT]

[Genes in model organisms]
Saccharomyces cerevisiae (budding yeast): SMK1

[Cross-references]
COG: COG0515
GO: 0004707

[References]
Krisak L et al. SMK1, a developmentally regulated MAP kinase, is required for spore wall assembly in Saccharomyces cerevisiae. Genes Dev 8:2151-61 (1994) PMID:7958885
